SPEG (Homo sapiens): relations recorded in Comparative Toxicogenomics Database
Gene-to-gene relations here were derived automatically, often by joining two papers through a shared chemical. They need not mean that one gene acts on the other.

SPEG has its state changed by ABCC1 [PMID 12018890, 23052202, 26598702]; AQP9 [PMID 15336539, 16968895, 19100828, 23563754, 25953102, 26598702]; CSF3 [PMID 22940758, 26598702]; SLC2A1 [PMID 17064664, 26598702].
SPEG is affected by 2,3,7,8-tetrachlorodibenzodioxine [PMID 22574217]; 2-palmitoylglycerol [PMID 37199045]; 4,4'-sulfonyldiphenol [PMID 31601247]; Arsenic [PMID 25304211]; Arsenic Trioxide [PMID 26598702]; Delta(9)-tetrahydrocannabinol [PMID 29691375]; FR900359 [PMID 37730182]; N(alpha)-methyl-L-tryptophan [PMID 31054353]; Resveratrol [PMID 23557933]; Vitamin E [PMID 19244175]; acrylamide [PMID 32763439]; aflatoxin B1 [PMID 21641981]; aristolochic acid A [PMID 33212167]; benzo[a]pyrene [PMID 22316170, 27901495, 30157460, 32234424]; benzo[e]pyrene [PMID 30157460]; carmustine [PMID 15980968]; cisplatin [PMID 27392435, 27594783]; copper(II) sulfate [PMID 19549813]; coumarin [PMID 35688186]; doxorubicin [PMID 29803840]; entinostat [PMID 27188386]; fulvestrant [PMID 31601247]; haloperidol [PMID 34122009]; hydrogen peroxide [PMID 20044591]; methapyrilene [PMID 30157460].
SPEG is affected by sodium arsenite [PMID 28589171, 34032870].